Organism: Homo sapiens
Assembly: Homodimer

Components:
1. LGALS1 (Galectin-1, UniProt P09382), 2 copies

Disease: Promotes HIV-1 infectivity through stabilization of virus attachment to host cells aided by galectin amyloid fibres.; Overexpressed in endothelial cells of different human tumors.; Effective suppressor of a range of inflammatory diseases, including encephalomyelitis, arthritis, uveitis, hepatitis, diabetes and inflammatory bowel disease.
PDB structures: 3w59, 8r74, 2km2, 4q1p, 4xbl, 4y22, 4y20, 7lta, 4y24, 5mwt, 7nml, 8b0w, 8ojp, 5mwx, 3w58, 8b0z, 4y1v, 6f83, 4y1u, 3t2t, 4y1z, 4y1x, 4y1y, 1w6q, 3oy8, 3oyw, 1w6n, 1w6m, 1w6o, 1w6p
Evidence: physical interaction evidence used in manual assertion (ECO:0000353); wwpdb:1gzw
References: PMID 18777589, PMID 25097826

Complex: Galectin-1 complex
Complex Portal accession: CPX-92
Also called: Beta-galactoside-binding lectin L-14-I complex; Lactose-binding lectin 1 complex

Galectin-1 complex binds a wide array of complex carbohydrates and takes part in several key cellular processes such as growth regulation, adhesion of cells, and release of mediator. It is a potential target of glycomimetics such as glycoclusters.

Properties: Protein contains one carbohydrate recognition domain (CRD) per monomer. CRD is lactose and N-acetyllactosamine specific. Overall fold is beta-sandwich consisting of five-stranded and six-stranded beta-sheets.

Gene Ontology: carbohydrate binding (GO:0030246); positive regulation of inflammatory response (GO:0050729); positive regulation of apoptotic process (GO:0043065); cell-cell adhesion (GO:0098609); laminin binding (GO:0043236); galectin complex (GO:1990724)